Caption: Cyclic AMP immunoregulatory pathways inhibit TCR signaling and T-cell activation. In Teff, pools of cAMP are generated after binding of PGE2 to its cognate receptors, which stimulates adenylyl cyclase (AC) activity and increases intracellular cAMP levels, thus, activating protein kinase A (PKA). Aided by an Ezrin/EBP50/PAG scaffold that holds both enzymes, PKA phosphorylates Csk, which in turn phosphorylates Lck to inhibit its activity. Lck normally acts to promote TCR signaling; thus, Lck inhibition through this PGE2-initiated pathway inhibits TCR signaling in effector T cells. Pools of cAMP can also be created by transfer from Treg to Teff through gap junctions (). As a hypothetical model based on studies in trophoblasts (), we speculate that this process may also require an AKAP bound to connexin 43 (Cx43) to facilitate PKA-mediated gap junction opening and cAMP transfer from Treg to Teff. Indeed, Pidoux and co-authors have found that ezrin binds to the C-terminal part of Cx43 and delivers PKA in the vicinity of gap junctions. Furthermore, the phosphorylation of Cx43 by PKA promotes opening of the gap junction and allows the passage of signal molecules. The authors suggested the PKA/ezrin/Cx43 macromolecular complex controlling the gap junction communication could be a general mechanism that regulates opening of Cx43 gap junctions in response to a cAMP increase also in other cell types. Thus, gap junctions may also deliver a local pool of cAMP that can dampen TCR signaling pathways by the same mechanisms described above and contributing to the Treg suppressive capacity of Teff.
Paper: Molecular Mechanisms for cAMP-Mediated Immunoregulation in T cells – Role of Anchored Protein Kinase A Signaling Units. Vanessa L. Wehbi, et al. Front Immunol. 2016;7:222. PMC4896925, F1
Pathway figure: Cyclic AMP immunoregulatory pathways inhibit TCR signaling and T-cell activation
